Relations of Homo sapiens PARN in PhosphoSitePlus, through Pathway Commons

PARN has its phosphorylation controlled by MAPKAPK2 [PMID 16964243, 18212344, 18669648, 19276368, 19362540, 19690332 and 24 more].